Autophagy in Rat Müller Glial Cells Is Modulated by the Sirtuin 4/AMPK/mTOR Pathway and Induces Apoptosis under Oxidative Stress
Autophagy in Rat Müller Glial Cells Is Modulated by the Sirtuin 4/AMPK/mTOR Pathway and Induces Apoptosis under Oxidative Stress. Mengqi Qin, et al. Cells. 2022 Sep;11(17):2645. PMC9454555, F8

Schematic representation of the AMPK/mTOR signaling pathway regulated by SIRT4 in MGCs. Under normal conditions, SIRT4 depletion in MGCs inhibits ATP generation in mitochondria, which impinges on p-AMPK modulation, thus activating mTOR-mediated autophagy. Under oxidative stress, dysfunctional autophagy can induce disturbed mitochondrial dynamics by increasing mitochondrial fission and decreasing fusion, leading to MGC apoptosis.
